iECDH1ME8569_1439: Citric Acid Cycle
Organism: Escherichia coli DH1
14 reactions and 21 genes.
The model file names no subsystems; reactions are grouped by the subsystem or pathway that their identifiers have in BiGG, VMH, KEGG or MetaCyc, so a group may be only a fragment of its pathway.

1. Fumarate reductase (FRD3), EC 1.3.99.1
   2-Demethylmenaquinol 8 + Fumarate -> 2-Demethylmenaquinone 8 + Succinate  (cytosol)
   Genes: frdD and frdC and frdB and frdA
   MetaNetX MNXR99639

2. Succinyl-CoA synthetase (ADP-forming) (SUCOAS), EC 6.2.1.5
   ATP + CoA + Succinate <-> ADP + Phosphate + Succinyl-CoA  (cytosol)
   Genes: sucC and sucD
   Rhea 17664, 17663; KEGG R00405; MetaNetX MNXR104635

3. Fumarase (FUM), EC 4.2.1.2
   Fumarate + H2O <-> L-Malate  (cytosol)
   Genes: fumA or fumC
   Rhea 12463, 12461; KEGG R01082; MetaNetX MNXR99705

4. Malate dehydrogenase (MDH), EC 1.1.1.37, 1.1.1.299
   L-Malate + NAD+ <-> H+ + NADH + Oxaloacetate  (cytosol)
   Genes: mdh
   Rhea 21432, 21433; KEGG R00342; MetaNetX MNXR101439

5. Citrate synthase (CS), EC 2.3.3.16, 2.3.3.1, 2.3.3.3
   Acetyl-CoA + H2O + Oxaloacetate -> Citrate + CoA + H+  (cytosol)
   Genes: gltA
   Rhea 16847, 16846; KEGG R00351; MetaNetX MNXR96920

6. Aconitase (half-reaction A, Citrate hydro-lyase) (ACONTa), EC 4.2.1.3
   Citrate <-> Cis-Aconitate + H2O  (cytosol)
   Genes: acnB or acnA
   Rhea 10230, 10229; KEGG R01325; MetaNetX MNXR95386

7. Aconitase (half-reaction B, Isocitrate hydro-lyase) (ACONTb), EC 4.2.1.3
   Cis-Aconitate + H2O <-> Isocitrate  (cytosol)
   Genes: acnB or acnA
   Rhea 22145, 22144; KEGG R01900; MetaNetX MNXR95387

8. Isocitrate dehydrogenase (NADP) (ICDHyr), EC 1.1.1.42
   Isocitrate + NADP+ <-> 2-Oxoglutarate + CO2 + NADPH  (cytosol)
   Genes: icd
   Rhea 19629, 19630; KEGG R00267; MetaNetX MNXR100781

9. 2-Oxogluterate dehydrogenase (AKGDH), EC 1.2.1.52, 2.3.1.61, 1.8.1.4, 1.2.4.2
   2-Oxoglutarate + CoA + NAD+ -> CO2 + NADH + Succinyl-CoA  (cytosol)
   Genes: lpd and sucA and sucB
   Rhea 27789, 27788; KEGG R08549; MetaNetX MNXR95655

10. Citrate lyase (CITL), EC 4.1.3.6
   Citrate -> Acetate + Oxaloacetate  (cytosol)
   Genes: (citF and citE and citD) and citX
   Rhea 10763, 10762; KEGG R00362; MetaNetX MNXR96731

11. Malate oxidase (MOX), EC 1.1.5.4
   L-Malate + O2 <-> Hydrogen peroxide + Oxaloacetate  (cytosol)
   Rhea 10513, 10512; KEGG R00360; MetaNetX MNXR101715

12. Malate dehydrogenase (ubiquinone 8 as acceptor) (MDH2)
   L-Malate + Ubiquinone-8 -> Oxaloacetate + Ubiquinol-8  (cytosol)
   Genes: mqo
   Rhea 29084, 29086; MetaNetX MNXR101440

13. Malate dehydrogenase (menaquinone 8 as acceptor) (MDH3)
   L-Malate + Menaquinone 8 -> Menaquinol 8 + Oxaloacetate  (cytosol)
   Genes: mqo
   Rhea 29090, 29089; MetaNetX MNXR101441

14. Fumarate reductase (FRD2)
   Fumarate + Menaquinol 8 -> Menaquinone 8 + Succinate  (cytosol)
   Genes: frdD and frdC and frdB and frdA
   Rhea 29216, 29215; MetaNetX MNXR99637

Genes: acnB, acnA, citF, citE, citD, citX, gltA, lpd, sucA, sucB, frdD, frdC, frdB, frdA, fumA, fumC, icd, mdh, mqo, sucC, sucD